COX6 (SGD:S000001093)
Organism: Saccharomyces cerevisiae S288C
Type: Gene Ontology causal activity model

Annotated activities:
- COX6 acts in mitochondrial electron transport, cytochrome c to oxygen [PMID 1331058]
Other statements:
- COX6 (contributes to cytochrome-c oxidase activity) [PMID 7851399]
- COX6 (located in mitochondrion) [PMID 16823961]
- COX6 (part of respiratory chain complex IV) [PMID 1331058]